Compound: Pulegone
KEGG compound C09893
Also called: (+)-Pulegone

[Properties]
  Formula: C10H16O
  Exact mass: 152.1201
  Mol weight: 152.23

[Reactions]
  (+)-cis-Isopulegone <=> Pulegone (R06418)
  Pulegone + NADPH + H+ <=> (-)-Menthone + NADP+ (R06419, EC 1.3.1.81)
  Pulegone + NADPH + H+ <=> (+)-Isomenthone + NADP+ (R06420, EC 1.3.1.81)
  Pulegone + [Reduced NADPH---hemoprotein reductase] + Oxygen <=> (+)-Menthofuran + [Oxidized NADPH---hemoprotein reductase] + 2 H2O (R08923, EC 1.14.14.143, 1.14.13.104)

[Pathways]
  Monoterpenoid biosynthesis (map00902)
  Biosynthesis of secondary metabolites (map01110)

[Classification]
  Lipids > PR  Prenol lipids > PR01 Isoprenoids > PR0102 C10 isoprenoids (monoterpenes) > PR010209 Menthane monoterpenoids
  Phytochemical compounds > Terpenoids > Monoterpenoids (C10) > Cyclic monoterpenes

[Cross-references]
  CAS: 89-82-7
  PubChem: 12079
  ChEBI: 35596
  LIPIDMAPS: LMPR0102090025
  KNApSAcK: C00000827
  NIKKAJI: J3.216F
